Compound: alpha-Isomaltosyl-1,3-isomaltose
KEGG compound C21659

Reactions
Cyclobis-1,6-alpha-nigerosyl + H2O <=> alpha-Isomaltosyl-1,3-isomaltose (R11789, EC 3.2.1.204)
alpha-Isomaltosyl-1,3-isomaltose + H2O <=> 2 Isomaltose (R11790, EC 3.2.1.204)
